PCK1 (Homo sapiens): relations recorded in Recon X
These relations were computed from reaction records, so a cited paper may support only one of the underlying steps.

PCK1 catalyses a step that follows the step catalysed by ACLY [PMID 1371749, 2295639, 2981716, 8325643, 11851336, 13438893 and 10 more]; CLYBL [PMID 8325643, 11741334, 17211624, 17888579, 17888580]; GOT1 [PMID 2225456, 2241899, 2981716, 6930651, 7460273, 8325643 and 6 more]; MDH1 [PMID 2981716, 6625603, 8325643, 9933076, 13438893, 15565635 and 3 more]; MDH1B [PMID 8325643, 9933076, 15565635, 17211624, 17888579, 17888580].
PCK1 catalyses a step that precedes the step catalysed by ENO2 [PMID 5939, 2045099, 2981716, 6626557, 8325643, 13438893 and 3 more]; ENO3 [PMID 5939, 2981716, 6626557, 8325643, 11506403, 13438893 and 3 more]; NANS [PMID 2981716, 8325643, 10749855, 11851336, 13438893, 17211624 and 2 more]; NME1 [PMID 8325643, 8967971, 10585400, 17211624, 17888579, 17888580]; NME1-NME2 [PMID 8325643, 8967971, 10585400, 17211624, 17888579, 17888580]; NME2 [PMID 8325643, 8967971, 10585400, 17211624, 17888579, 17888580]; NME3 [PMID 8325643, 8967971, 10585400, 17211624, 17888579, 17888580]; NME4 [PMID 8325643, 8967971, 10585400, 17211624, 17888579, 17888580]; NME5 [PMID 8325643, 8967971, 10585400, 17211624, 17888579, 17888580]; NME6 [PMID 8325643, 8967971, 10585400, 17211624, 17888579, 17888580]; NME7 [PMID 8325643, 8967971, 10585400, 17211624, 17888579, 17888580]; PKLR [PMID 1896471, 2040271, 2981716, 3126495, 8325643, 8967971 and 11 more]; PKM [PMID 1854723, 1896471, 2040271, 2981716, 3126495, 8325643 and 12 more]; TMEM54 [PMID 8325643, 17211624, 17888579, 17888580].
PCK1 controls consumption of Oxaloacetate [PMID 8325643, 17211624, 17888579, 17888580].
PCK1 controls production of phosphoenolpyruvate [PMID 8325643, 17211624, 17888579, 17888580].